Organism: Homo sapiens
Assembly: Homotrimer.

Components:
1. COL20A1 (Collagen alpha-1(XX) chain, UniProt Q9P218), 3 copies

Evidence: biological system reconstruction evidence based on inference from background scientific knowledge used in manual assertion (ECO:0005547)
References: PMID 1916105, PMID 17876790

Complex: Collagen type XX trimer
Complex Portal accession: CPX-1761
Also called: Type XX collagen

May be a fibril-associated collagen with interrupted triple helices (FACIT).

Properties: Triple-helices consisting of about 1000 amino acids per chain forming a coiled coil structure. Each polypeptide forms a left-handed helix in which every third residue, glycine, comes into the centre of the superhelix.

Gene Ontology: extracellular matrix structural constituent (GO:0005201); protein binding, bridging (GO:0030674); collagen type XX trimer (GO:1990319)